A KEGG ortholog group

[Functional classification]
- KEGG Orthology (KO) > Not Included in Pathway or Brite > Poorly characterized > Function unknown

This ortholog is uncharacterized protein.
KEGG ortholog K09132

[Cross-references]
- COG: COG1895
